Arsenic Trioxide (part 15 of 26)
Homo sapiens, Comparative Toxicogenomics Database, MeSH D000077237

- [sanguinarine co-treated with Arsenic Trioxide] results in increased expression of TNFSF10 mRNA (PMID 24345465)
- TNFSF10 protein results in increased susceptibility to Arsenic Trioxide (PMID 24345465)
- TNFSF10 protein results in increased susceptibility to [Arsenic Trioxide co-treated with sanguinarine] (PMID 24345465)
- TP53 protein affects the reaction [Arsenic Trioxide results in increased expression of TNFSF10 protein] (PMID 12851490)
- [Tretinoin co-treated with Arsenic Trioxide] results in decreased expression of TNFSF11 mRNA (PMID 15894607)
- TNK1 protein results in decreased susceptibility to Arsenic Trioxide (PMID 20707922)
- Arsenic Trioxide inhibits the reaction [4-aminophenylarsenoxide binds to TNNT2 protein] (PMID 26598702)
- Arsenic Trioxide inhibits the reaction [4-aminophenylarsenoxide binds to TOMM34 protein] (PMID 26598702)
- [Arsenic Trioxide co-treated with Ascorbic Acid] results in decreased expression of TOMM7 mRNA (PMID 25555879)
- TOP2B protein results in increased susceptibility to Arsenic Trioxide (PMID 20707922)
- Arsenic Trioxide inhibits the reaction [4-aminophenylarsenoxide binds to TOX4 protein] (PMID 26598702)
- Acetylcysteine inhibits the reaction [Arsenic Trioxide results in increased expression of TP53 mRNA] (PMID 32017938)
- Acetylcysteine inhibits the reaction [Arsenic Trioxide results in increased expression of TP53 protein] (PMID 15904916, 32017938)
- Acetylcysteine inhibits the reaction [[Cisplatin co-treated with Arsenic Trioxide] results in increased phosphorylation of TP53 protein] (PMID 29944906)
- [Arsenic Trioxide co-treated with Curcumin] results in increased expression of TP53 protein (PMID 27430728)
- [Arsenic Trioxide co-treated with Doxorubicin co-treated with Magnetite Nanoparticles analog] affects the expression of TP53 mRNA (PMID 24738333)
- [Arsenic Trioxide co-treated with Doxorubicin co-treated with Magnetite Nanoparticles analog] affects the expression of TP53 protein (PMID 24738333)
- [Arsenic Trioxide co-treated with Homoharringtonine] results in increased expression of TP53 protein (PMID 31307525)
- Arsenic Trioxide inhibits the reaction [Dasatinib results in decreased expression of TP53 protein] (PMID 29266867)
- Arsenic Trioxide promotes the reaction [tetraarsenic tetrasulfide results in increased expression of TP53 protein] (PMID 26110921)
- [Arsenic Trioxide results in increased abundance of arsenite] which results in decreased expression of TP53 protein (PMID 23968587)
- Arsenic Trioxide results in increased expression of and results in increased activity of TP53 protein (PMID 17064470, 18167198)
- Arsenic Trioxide results in increased phosphorylation of and results in increased stability of TP53 protein (PMID 25574600)
- [Cisplatin co-treated with Arsenic Trioxide] results in increased phosphorylation of TP53 protein (PMID 29944906)
- [Curcumin co-treated with Arsenic Trioxide] results in increased expression of TP53 protein (PMID 36352148)
- Erlotinib Hydrochloride promotes the reaction [Arsenic Trioxide results in increased expression of TP53 mRNA] (PMID 29274334)
- pyrazolanthrone inhibits the reaction [Arsenic Trioxide results in increased expression of TP53 protein] (PMID 31734849)
- [ruxolitinib co-treated with Arsenic Trioxide] results in increased expression of TP53 mRNA (PMID 30012499)
- [ruxolitinib co-treated with Arsenic Trioxide] results in increased expression of TP53 protein (PMID 30012499)
- tetraarsenic tetrasulfide promotes the reaction [Arsenic Trioxide results in increased expression of TP53 protein] (PMID 26110921)
- TP53 affects the susceptibility to Arsenic Trioxide (PMID 12851490)
- TP53 protein affects the susceptibility to Arsenic Trioxide (PMID 29535630, 35030298)
- TP53 protein mutant form results in decreased susceptibility to Arsenic Trioxide (PMID 21454520, 24884809)
- [Arsenic Trioxide co-treated with 2-(2-amino-3-methoxyphenyl)-4H-1-benzopyran-4-one] promotes the reaction [TP73 protein binds to TP53AIP1 promoter] (PMID 15031205)
- [Arsenic Trioxide co-treated with 2-(2-amino-3-methoxyphenyl)-4H-1-benzopyran-4-one] results in increased expression of TP53AIP1 mRNA (PMID 15031205)
- [Arsenic Trioxide co-treated with 2-(2-chloro-4-iodophenylamino)-N-cyclopropylmethoxy-3,4-difluorobenzamide] promotes the reaction [TP73 protein binds to TP53AIP1 promoter] (PMID 15031205)
- [Arsenic Trioxide co-treated with 2-(2-chloro-4-iodophenylamino)-N-cyclopropylmethoxy-3,4-difluorobenzamide] results in increased expression of TP53AIP1 mRNA (PMID 15031205)
- [Arsenic Trioxide co-treated with 2-(2-chloro-4-iodophenylamino)-N-cyclopropylmethoxy-3,4-difluorobenzamide] results in increased expression of TP53AIP1 protein (PMID 16467208)
- Cycloheximide inhibits the reaction [Arsenic Trioxide results in increased expression of TP53I11 mRNA] (PMID 19333544)
- Dactinomycin inhibits the reaction [Arsenic Trioxide results in increased expression of TP53I11 mRNA] (PMID 19333544)
- TP53I11 protein affects the susceptibility to Arsenic Trioxide (PMID 19333544)
- TP53I11 protein results in increased susceptibility to Arsenic Trioxide (PMID 15225615)
- Arsenic Trioxide results in decreased stability of and results in increased degradation of TP63 protein mutant form (PMID 23271742)
- 2-(2-chloro-4-iodophenylamino)-N-cyclopropylmethoxy-3,4-difluorobenzamide inhibits the reaction [Arsenic Trioxide results in increased expression of TP73 protein alternative form] (PMID 16467208)
- [Arsenic Trioxide co-treated with 2-(2-amino-3-methoxyphenyl)-4H-1-benzopyran-4-one] results in increased activity of TP73 protein (PMID 15031205)
- [Arsenic Trioxide co-treated with Aprepitant] results in increased expression of TP73 mRNA (PMID 30145367)
- TPD52L1 protein results in decreased susceptibility to Arsenic Trioxide (PMID 20707922)
- Arsenic Trioxide inhibits the reaction [4-aminophenylarsenoxide binds to TPI1 protein] (PMID 26598702)
- Arsenic Trioxide inhibits the reaction [4-aminophenylarsenoxide binds to TPM3P9 protein] (PMID 26598702)
- Arsenic Trioxide inhibits the reaction [4-aminophenylarsenoxide binds to TPMT protein] (PMID 26598702)
- Arsenic Trioxide inhibits the reaction [4-aminophenylarsenoxide binds to TPO protein] (PMID 26598702)
- Arsenic Trioxide promotes the reaction [Glutathione results in decreased activity of TPO protein] (PMID 25595679)
- Glutathione promotes the reaction [Arsenic Trioxide results in decreased activity of TPO protein] (PMID 25595679)
- Fenofibrate inhibits the reaction [Arsenic Trioxide results in increased expression of TRIB3 mRNA] (PMID 32929351)
- Fenofibrate inhibits the reaction [Arsenic Trioxide results in increased expression of TRIB3 protein] (PMID 32929351)
- Pioglitazone inhibits the reaction [Arsenic Trioxide results in increased expression of TRIB3 mRNA] (PMID 32929351)
- [Tretinoin co-treated with Arsenic Trioxide] results in increased expression of TRIB3 protein (PMID 32929351)
- Arsenic Trioxide inhibits the reaction [4-aminophenylarsenoxide binds to TRIM10 protein] (PMID 26598702)
- TRIM15 protein results in decreased susceptibility to Arsenic Trioxide (PMID 20707922)
- TRIM16 protein results in decreased susceptibility to Arsenic Trioxide (PMID 20707922)
- TRIM24 protein results in increased susceptibility to Arsenic Trioxide (PMID 20707922)
- Arsenic Trioxide inhibits the reaction [4-aminophenylarsenoxide binds to TRIM27 protein] (PMID 26598702)
- TRIM44 protein promotes the reaction [Arsenic Trioxide results in increased expression of TXN mRNA] (PMID 39152142)
- TRIM44 protein results in decreased susceptibility to Arsenic Trioxide (PMID 39152142)
- [TRIM44 protein results in decreased susceptibility to Arsenic Trioxide] which results in increased expression of TXN mRNA (PMID 39152142)
- TRMT5 protein results in increased susceptibility to Arsenic Trioxide (PMID 20707922)
- 9-phenanthrol inhibits the reaction [Arsenic Trioxide results in increased expression of TRPM4 protein] (PMID 31054354)
- tempol inhibits the reaction [Arsenic Trioxide results in increased expression of TRPM4 protein] (PMID 31054354)
- [Tretinoin co-treated with Arsenic Trioxide] results in decreased expression of TRRAP protein (PMID 15894607)
- Arsenic Trioxide inhibits the reaction [4-aminophenylarsenoxide binds to TRUB1 protein] (PMID 26598702)
- Arsenic Trioxide promotes the reaction [Dexamethasone results in increased expression of TSC22D3 mRNA] (PMID 17081986)
- [Tretinoin co-treated with Arsenic Trioxide] results in decreased expression of TSC22D3 mRNA (PMID 15894607)
- TSKU protein results in decreased susceptibility to Arsenic Trioxide (PMID 20707922)
- Arsenic Trioxide inhibits the reaction [4-aminophenylarsenoxide binds to TSPAN31 protein] (PMID 26598702)
- Arsenic Trioxide inhibits the reaction [4-aminophenylarsenoxide binds to TTC1 protein] (PMID 26598702)
- [Tretinoin co-treated with Arsenic Trioxide] results in increased expression of TTLL7 mRNA (PMID 15894607)
- Gemcitabine promotes the reaction [Arsenic Trioxide results in decreased expression of TWIST1 protein] (PMID 36400307)
- TXN protein results in decreased susceptibility to Arsenic Trioxide (PMID 20707922, 22590507)
- TXN1 results in increased susceptibility to Arsenic Trioxide (PMID 18922898)
- TXNDC17 gene mutant form affects the susceptibility to Arsenic Trioxide (PMID 30815697)
- [ruxolitinib co-treated with Arsenic Trioxide] results in decreased expression of TXNRD1 mRNA (PMID 30012499)
- TXNRD1 protein results in decreased susceptibility to Arsenic Trioxide (PMID 20707922)
- [Arsenic Trioxide co-treated with Decitabine] results in decreased expression of TYK2 mRNA (PMID 24762999)
- Arsenic Trioxide inhibits the reaction [4-aminophenylarsenoxide binds to TYMP protein] (PMID 26598702)
- [Arsenic Trioxide co-treated with Fluorouracil co-treated with Leucovorin] results in decreased expression of TYMS mRNA (PMID 20501625)
- [Cyclosporine co-treated with Arsenic Trioxide] results in decreased expression of TYMS protein (PMID 36100036)
- TYMS protein results in decreased susceptibility to Arsenic Trioxide (PMID 24691991)
- Arsenic Trioxide inhibits the reaction [4-aminophenylarsenoxide binds to TYW3 protein] (PMID 26598702)
- Arsenic Trioxide inhibits the reaction [4-aminophenylarsenoxide binds to UBA5 protein] (PMID 26598702)
- Arsenic Trioxide inhibits the reaction [4-aminophenylarsenoxide binds to UBE2D2 protein] (PMID 26598702)
- [Tretinoin co-treated with Arsenic Trioxide] results in increased expression of UBE2L6 mRNA (PMID 15894607)
- Arsenic Trioxide inhibits the reaction [4-aminophenylarsenoxide binds to UBE2Z protein] (PMID 26598702)
- [Tretinoin co-treated with Arsenic Trioxide] results in decreased expression of UIMC1 mRNA (PMID 15894607)
- USP48 protein results in increased susceptibility to Arsenic Trioxide (PMID 20707922)
- Acetylcysteine inhibits the reaction [Arsenic Trioxide results in increased expression of UVRAG mRNA] (PMID 29307831)
- [Tretinoin co-treated with Arsenic Trioxide] results in increased expression of VAV1 mRNA (PMID 15894607)
- VAV2 protein results in decreased susceptibility to Arsenic Trioxide (PMID 20707922)
- Arsenic Trioxide inhibits the reaction [4-aminophenylarsenoxide binds to VCF2 protein] (PMID 26598702)
- Arsenic Trioxide promotes the reaction [VDAC1 protein binds to VDAC1 protein] (PMID 17374990)
- [Arsenic Trioxide results in increased expression of VDAC1 protein] which results in increased susceptibility to Cisplatin (PMID 22285227)
- [Arsenic Trioxide results in increased expression of VDAC1 protein] which results in increased susceptibility to Melphalan (PMID 22285227)
- VDAC1 protein results in increased susceptibility to [Arsenic Trioxide co-treated with Ascorbic Acid co-treated with Disulfiram] (PMID 24126434)
- [Arsenic Trioxide co-treated with Calcitriol] results in increased expression of VDR mRNA (PMID 34025784)
- [Arsenic Trioxide co-treated with Calcitriol] results in increased expression of VDR protein (PMID 34025784)
- [Arsenic Trioxide co-treated with Thalidomide] results in decreased expression of VEGFA mRNA (PMID 29699374)
- [Genistein co-treated with Arsenic Trioxide] results in decreased expression of VEGFA protein (PMID 21078540)
- VEGFA protein results in decreased susceptibility to Arsenic Trioxide (PMID 22664115, 24129092)
- [Arsenic Trioxide co-treated with Thalidomide] results in decreased expression of VEGFB mRNA (PMID 29699374)
- [BIBR 1532 co-treated with Arsenic Trioxide] affects the expression of VEGFC mRNA (PMID 32645343)
- [Arsenic Trioxide co-treated with Thalidomide] results in decreased expression of VEGFD mRNA (PMID 29699374)
- Arsenic Trioxide promotes the reaction [Tretinoin results in decreased expression of VIM mRNA] (PMID 30093655)
- Tretinoin promotes the reaction [Arsenic Trioxide results in decreased expression of VIM mRNA] (PMID 30093655)
- Arsenic Trioxide inhibits the reaction [4-aminophenylarsenoxide binds to VPS37B protein] (PMID 26598702)
- WDR7 protein results in increased susceptibility to Arsenic Trioxide (PMID 20707922)
- Arsenic Trioxide results in increased expression of and results in decreased phosphorylation of WEE1 protein (PMID 22730174)
- Arsenic Trioxide inhibits the reaction [4-aminophenylarsenoxide binds to WIPF1 protein] (PMID 26598702)
- [Arsenic Trioxide co-treated with apatinib] results in decreased expression of WNT10B mRNA (PMID 39223679)
- [Arsenic Trioxide co-treated with apatinib] results in decreased expression of WNT11 mRNA (PMID 39223679)
- [Arsenic Trioxide co-treated with apatinib] results in decreased expression of WNT2B mRNA (PMID 39223679)
- [Arsenic Trioxide co-treated with apatinib] results in decreased expression of WNT7B mRNA (PMID 39223679)
- WWC1 protein results in decreased susceptibility to Arsenic Trioxide (PMID 20707922)
- Acetylcysteine inhibits the reaction [XBP1 protein inhibits the reaction [Arsenic Trioxide results in increased abundance of Reactive Oxygen Species]] (PMID 21138464)
- sulforaphane promotes the reaction [Arsenic Trioxide results in increased splicing of XBP1 mRNA] (PMID 22922937)
- XBP1 protein inhibits the reaction [Arsenic Trioxide results in increased abundance of Reactive Oxygen Species] (PMID 21138464)
- [Arsenic Trioxide co-treated with Aprepitant] results in decreased expression of XIAP mRNA (PMID 30145367)
- [Arsenic Trioxide co-treated with Cisplatin] affects the expression of XIAP mRNA (PMID 21118639)
- [Arsenic Trioxide co-treated with Curcumin] results in decreased expression of XIAP protein (PMID 27430728)
- [Arsenic Trioxide co-treated with Deoxyglucose] results in decreased expression of XIAP protein (PMID 23041229)
- [Arsenic Trioxide co-treated with Ethacrynic Acid] results in decreased expression of XIAP protein (PMID 23082001)
- [Arsenic Trioxide co-treated with VS-5584] results in decreased expression of XIAP mRNA (PMID 29574283)
- Arsenic Trioxide promotes the reaction [Curcumin results in decreased expression of XIAP protein] (PMID 20605902)
- Arsenic Trioxide promotes the reaction [lonidamine results in decreased expression of XIAP protein] (PMID 21889928)
- Arsenic Trioxide promotes the reaction [Quercetin results in decreased expression of XIAP protein] (PMID 18359480)
- [Cisplatin co-treated with Arsenic Trioxide] results in decreased expression of XIAP protein (PMID 29944906)
- Fluorouracil promotes the reaction [Arsenic Trioxide results in decreased expression of XIAP protein] (PMID 22963400)
- Genistein promotes the reaction [Arsenic Trioxide results in decreased expression of XIAP protein] (PMID 18546268)
- lonidamine promotes the reaction [Arsenic Trioxide results in decreased expression of XIAP protein] (PMID 21889928)
- NVP-BKM120 promotes the reaction [Arsenic Trioxide results in decreased expression of XIAP mRNA] (PMID 30316766)
- XPC protein affects the susceptibility to Arsenic Trioxide (PMID 20403967, 22280988)
- Arsenic Trioxide promotes the reaction [XPO1 protein binds to YWHAQ protein] (PMID 33070465)
- Arsenic Trioxide inhibits the reaction [4-aminophenylarsenoxide binds to YKT6 protein] (PMID 26598702)
- Arsenic Trioxide inhibits the reaction [4-aminophenylarsenoxide binds to YPEL5 protein] (PMID 26598702)
- YTHDF2 protein results in increased susceptibility to Arsenic Trioxide (PMID 20707922)
- YWHAZ protein results in decreased susceptibility to Arsenic Trioxide (PMID 19364129)
- Arsenic Trioxide promotes the reaction [Tretinoin results in decreased expression of ZEB1 mRNA] (PMID 30093655)
- Tretinoin promotes the reaction [Arsenic Trioxide results in decreased expression of ZEB1 mRNA] (PMID 30093655)
- ZEB1 protein results in increased susceptibility to Arsenic Trioxide (PMID 20707922)
- Arsenic Trioxide inhibits the reaction [4-aminophenylarsenoxide binds to ZHX3 protein] (PMID 26598702)
- ZNF107 protein results in increased susceptibility to Arsenic Trioxide (PMID 20707922)
- Arsenic Trioxide inhibits the reaction [4-aminophenylarsenoxide binds to ZNF213 protein] (PMID 26598702)
- [Tretinoin co-treated with Arsenic Trioxide] results in decreased expression of ZNF224 protein (PMID 15894607)
- [Tretinoin co-treated with Arsenic Trioxide] results in increased expression of ZNF28 protein (PMID 15894607)
- [Tretinoin co-treated with Arsenic Trioxide] results in decreased expression of ZNF383 mRNA (PMID 15894607)
- Arsenic Trioxide inhibits the reaction [4-aminophenylarsenoxide binds to ZNF428 protein] (PMID 26598702)
- Arsenic Trioxide inhibits the reaction [4-aminophenylarsenoxide binds to ZNF576 protein] (PMID 26598702)
- Arsenic Trioxide inhibits the reaction [4-aminophenylarsenoxide binds to ZNF641 protein] (PMID 26598702)
- Arsenic Trioxide inhibits the reaction [4-aminophenylarsenoxide binds to ZNF81 protein] (PMID 26598702)
- Arsenic Trioxide inhibits the reaction [4-aminophenylarsenoxide binds to ZPR1 protein] (PMID 26598702)
- Arsenic Trioxide inhibits the reaction [4-aminophenylarsenoxide binds to ZSCAN2 protein] (PMID 26598702)

Effects on cell and tissue processes:
- Acetylcysteine inhibits the reaction [[Arsenic Trioxide co-treated with Cisplatin] results in increased activation of cysteine-type endopeptidase activity involved in apoptotic process], in K562 Cells (PMID 29944906)
- [Arsenic Trioxide co-treated with Cisplatin] results in increased activation of cysteine-type endopeptidase activity involved in apoptotic process, in Blood, Cell Line, Tumor (PMID 29944906)
- [Arsenic Trioxide co-treated with Cisplatin] results in increased activation of cysteine-type endopeptidase activity involved in apoptotic process, in K562 Cells (PMID 29944906)
- Arsenic Trioxide results in increased activation of cysteine-type endopeptidase activity involved in apoptotic process, in Cell Line, Tumor (PMID 22988968, 23440206, 23721794)
- Arsenic Trioxide results in increased activation of cysteine-type endopeptidase activity involved in apoptotic process, in MCF-7 Cells (PMID 22977528)
- PP242 promotes the reaction [Arsenic Trioxide results in increased activation of cysteine-type endopeptidase activity involved in apoptotic process], in Cell Line, Tumor (PMID 23440206)
- Arsenic Trioxide results in increased activation of GTPase activity, in HeLa Cells (PMID 22496355)
- PIP4K2C protein promotes the reaction [Arsenic Trioxide results in increased activation of GTPase activity], in HeLa Cells (PMID 22496355)
- Arsenic Trioxide inhibits the reaction [INS protein results in increased activation of protein kinase B activity], in Hepatocytes, Cell Line (PMID 35226250)
- Arsenic Trioxide inhibits the reaction [Sirolimus results in increased activation of protein kinase B activity], in MCF-7 Cells (PMID 23255002)
- Arsenic Trioxide inhibits the reaction [Sorafenib results in increased activation of protein kinase B activity], in Hepatocytes, Cell Line, Tumor (PMID 25416439)
- Arsenic Trioxide promotes the reaction [Matrines results in decreased activation of protein kinase B activity], in Myeloid Progenitor Cells, Cell Line, Tumor (PMID 23700110)
- Arsenic Trioxide results in decreased activation of protein kinase B activity, in Hepatocytes, Cell Line, Tumor (PMID 25416439)
- Arsenic Trioxide results in decreased activation of protein kinase B activity, in Myeloid Progenitor Cells, Cell Line, Tumor (PMID 23700110)
- AS3MT mRNA promotes the reaction [Arsenic Trioxide inhibits the reaction [INS protein results in increased activation of protein kinase B activity]], in Hepatocytes, Cell Line (PMID 35226250)
- [Homoharringtonine co-treated with Arsenic Trioxide] results in decreased activation of protein kinase B activity, in Myeloid Progenitor Cells, Cell Line, Tumor (PMID 23980369)
- IGF2BP2 protein promotes the reaction [Arsenic Trioxide inhibits the reaction [INS protein results in increased activation of protein kinase B activity]], in Hepatocytes, Cell Line (PMID 35226250)
- Matrines promotes the reaction [Arsenic Trioxide results in decreased activation of protein kinase B activity], in Myeloid Progenitor Cells, Cell Line, Tumor (PMID 23700110)
- METTL14 protein promotes the reaction [Arsenic Trioxide inhibits the reaction [INS protein results in increased activation of protein kinase B activity]], in Hepatocytes, Cell Line (PMID 35226250)
- N-(1,2,3,5,6,7-hexahydro-S-indacen-4-ylcarbamoyl)-4-(2-hydroxy-2-propanyl)-2-furansulfonamide inhibits the reaction [Arsenic Trioxide inhibits the reaction [INS protein results in increased activation of protein kinase B activity]], in Hepatocytes, Cell Line (PMID 35226250)
- Arsenic Trioxide results in decreased angiogenesis, in Human Umbilical Vein Endothelial Cells (PMID 31421153)
- [Arsenic Trioxide results in decreased angiogenesis] which results in decreased tube formation, in Human Umbilical Vein Endothelial Cells (PMID 31421153)
- FOXO3 protein affects the reaction [Arsenic Trioxide results in decreased angiogenesis], in Human Umbilical Vein Endothelial Cells (PMID 31421153)
- [Arsenic Trioxide results in increased apoptotic process] which results in increased apoptotic body, in Neurons, Cell Line, Tumor (PMID 34953944)
- Arsenic Trioxide results in increased apoptotic chromosome condensation, in Neurons, Cell Line, Tumor, Cell Nucleus (PMID 34953944)
- [Hydrogen Peroxide inhibits the reaction [Arsenic Trioxide results in increased apoptotic process]] which results in increased apoptotic chromosome condensation, in Maxilla, Blood, Cell Line, Tumor (PMID 15142122)
- [MARVELD1 protein results in decreased susceptibility to Arsenic Trioxide] which results in decreased apoptotic chromosome condensation, in Hep G2 Cells (PMID 31205918)
- 3-(4-methylphenylsulfonyl)-2-propenenitrile inhibits the reaction [Arsenic Trioxide results in increased apoptotic DNA fragmentation], in Lung, Epithelial Cells, Cell Line, Transformed (PMID 34303041)
- Acetylcysteine inhibits the reaction [Arsenic Trioxide results in increased apoptotic DNA fragmentation], in Lung, Epithelial Cells, Cell Line, Transformed (PMID 34303041)
- Arsenic Trioxide promotes the reaction [Sulindac results in increased apoptotic DNA fragmentation], in Lung, Cell Line, Tumor (PMID 18636201)
- Arsenic Trioxide results in increased apoptotic DNA fragmentation, in Cervix Uteri, Epithelial Cells, Cell Line, Transformed (PMID 10389765)
- Arsenic Trioxide results in increased apoptotic DNA fragmentation, in Bone Marrow, Cell Line, Tumor (PMID 10477740)
- Arsenic Trioxide results in increased apoptotic DNA fragmentation, in HeLa Cells (PMID 12063550)
- Arsenic Trioxide results in increased apoptotic DNA fragmentation, in K562 Cells (PMID 12296996)
- Arsenic Trioxide results in increased apoptotic DNA fragmentation, in T-Lymphocytes, Cell Line, Tumor (PMID 14632209)
- Arsenic Trioxide results in increased apoptotic DNA fragmentation, in Leukocytes, Mononuclear (PMID 14632209)
- Arsenic Trioxide results in increased apoptotic DNA fragmentation, in B-Lymphocytes, Cell Line, Tumor (PMID 9734658)
- Arsenic Trioxide results in increased apoptotic DNA fragmentation, in Uvea, Cell Line, Tumor (PMID 21061466)
- Arsenic Trioxide results in increased apoptotic DNA fragmentation, in Breast, Cell Line, Tumor (PMID 15493360)
- Arsenic Trioxide results in increased apoptotic DNA fragmentation, in HT29 Cells (PMID 15493360)
- Arsenic Trioxide results in increased apoptotic DNA fragmentation, in Pancreas, Cell Line, Tumor (PMID 15493360)
- Arsenic Trioxide results in increased apoptotic DNA fragmentation, in Lung, Cell Line, Tumor (PMID 18636201)
- Arsenic Trioxide results in increased apoptotic DNA fragmentation, in HEK293 Cells (PMID 17376498)
- Arsenic Trioxide results in increased apoptotic DNA fragmentation, in Neurons, Cell Line, Tumor (PMID 17376498)
- Arsenic Trioxide results in increased apoptotic DNA fragmentation, in Liver, Cell Line, Tumor (PMID 15774171)
- Arsenic Trioxide results in increased apoptotic DNA fragmentation, in U937 Cells (PMID 11304686, 12429934)
- Arsenic Trioxide results in increased apoptotic DNA fragmentation, in Bone Marrow, Myeloid Cells, Cell Line, Tumor (PMID 9450572)
- Arsenic Trioxide results in increased apoptotic DNA fragmentation, in Blood Cells, Cells, Cultured (PMID 9450572)
- Arsenic Trioxide results in increased apoptotic DNA fragmentation, in Umbilicus, Mesoderm, Stem Cells (PMID 25258189)
- Arsenic Trioxide results in increased apoptotic DNA fragmentation, in Bone Marrow, Mesoderm, Stem Cells (PMID 25258189)
- Arsenic Trioxide results in increased apoptotic DNA fragmentation, in Bone and Bones, Cell Line, Tumor (PMID 23337567)
- Arsenic Trioxide results in increased apoptotic DNA fragmentation, in Lung, Epithelial Cells, Cell Line, Transformed (PMID 34303041)
- Caspase Inhibitors inhibits the reaction [Arsenic Trioxide results in increased apoptotic DNA fragmentation], in U937 Cells (PMID 11304686)
- SB 203580 inhibits the reaction [Arsenic Trioxide results in increased apoptotic DNA fragmentation], in Lung, Epithelial Cells, Cell Line, Transformed (PMID 34303041)
- Sulindac promotes the reaction [Arsenic Trioxide results in increased apoptotic DNA fragmentation], in Lung, Cell Line, Tumor (PMID 18636201)
- 2-(2-amino-3-methoxyphenyl)-4H-1-benzopyran-4-one inhibits the reaction [bryostatin 1 promotes the reaction [Arsenic Trioxide results in increased apoptotic process]], in U937 Cells (PMID 14610070)
- 2-(2-amino-3-methoxyphenyl)-4H-1-benzopyran-4-one inhibits the reaction [Tetradecanoylphorbol Acetate promotes the reaction [Arsenic Trioxide results in increased apoptotic process]], in U937 Cells (PMID 14610070)
- 2-(2-amino-3-methoxyphenyl)-4H-1-benzopyran-4-one promotes the reaction [Arsenic Trioxide results in increased apoptotic process], in K562 Cells (PMID 15031205)
- 2-(2-amino-3-methoxyphenyl)-4H-1-benzopyran-4-one promotes the reaction [Arsenic Trioxide results in increased apoptotic process], in Granulocyte Precursor Cells, Cell Line, Tumor (PMID 15031205)
- 2-(2-amino-3-methoxyphenyl)-4H-1-benzopyran-4-one promotes the reaction [MAPK9 mutant form inhibits the reaction [Arsenic Trioxide results in increased apoptotic process]], in Epithelium, Cell Line, Tumor (PMID 20799280)
- [2-(2-chloro-4-iodophenylamino)-N-cyclopropylmethoxy-3,4-difluorobenzamide co-treated with Arsenic Trioxide] results in increased apoptotic process, in Bone Marrow (PMID 16467208)
- [[2-(2-chloro-4-iodophenylamino)-N-cyclopropylmethoxy-3,4-difluorobenzamide co-treated with Arsenic Trioxide] results in increased apoptotic process] which results in increased expression of TP53AIP1, in Bone Marrow (PMID 16467208)
- 2-(2-chloro-4-iodophenylamino)-N-cyclopropylmethoxy-3,4-difluorobenzamide promotes the reaction [Arsenic Trioxide results in increased apoptotic process], in Bone Marrow (PMID 16467208)
- 2-(2-chloro-4-iodophenylamino)-N-cyclopropylmethoxy-3,4-difluorobenzamide promotes the reaction [Arsenic Trioxide results in increased apoptotic process], in K562 Cells (PMID 15031205)
- 2-(2-chloro-4-iodophenylamino)-N-cyclopropylmethoxy-3,4-difluorobenzamide promotes the reaction [Arsenic Trioxide results in increased apoptotic process], in Granulocyte Precursor Cells, Cell Line, Tumor (PMID 15031205)
- [2-(2-chloro-4-iodophenylamino)-N-cyclopropylmethoxy-3,4-difluorobenzamide promotes the reaction [Arsenic Trioxide results in increased apoptotic process]] which results in increased expression of TP53AIP1, in Bone Marrow (PMID 16467208)
- 2-(4-morpholinyl)-8-phenyl-4H-1-benzopyran-4-one promotes the reaction [Arsenic Trioxide results in increased apoptotic process], in U937 Cells (PMID 14610070)
- 2-(4-morpholinyl)-8-phenyl-4H-1-benzopyran-4-one promotes the reaction [Arsenic Trioxide results in increased apoptotic process], in Bone Marrow, Myeloid Cells, Cell Line, Tumor (PMID 19457607)
- 2-(4-morpholinyl)-8-phenyl-4H-1-benzopyran-4-one promotes the reaction [Arsenic Trioxide results in increased apoptotic process], in Stomach, Cell Line, Tumor (PMID 19457607)
- [2-thiomalic acid co-treated with Arsenic Trioxide] results in increased apoptotic process, in Bone Marrow, Cell Line, Tumor (PMID 10477740)
- [2-thiomalic acid co-treated with Arsenic Trioxide] results in increased apoptotic process, in HL-60 Cells (PMID 10477740)
- [2-thiomalic acid co-treated with Arsenic Trioxide] results in increased apoptotic process, in U937 Cells (PMID 10477740)
- 3,4-dihydro-5-(4-(1-piperidinyl)butoxy)-1(2H)-isoquinolinone inhibits the reaction [[Arsenic Trioxide co-treated with phytosphingosine] results in increased apoptotic process], in U937 Cells (PMID 17237268)
